A KEGG ortholog group

Functional classification:
  KEGG Orthology (KO) > Brite Hierarchies > Protein families: signaling and cellular processes > Transporters
  Transporters > Other transporters > Pores ion channels

The ortholog described above: lipopolysaccharide export system protein LptC
KEGG ortholog K11719
Symbol: lptC

Genes in model organisms:
  Escherichia coli K-12 MG1655: lptC
  Pseudomonas aeruginosa PAO1: PA4459

Cross-references:
  COG: COG3117
  TC: 1.B.42.1

References:
  Sperandeo P et al. Functional analysis of the protein machinery required for transport of lipopolysaccharide to the outer membrane of Escherichia coli. J Bacteriol 190:4460-9 (2008) doi:10.1128/JB.00270-08
  Sperandeo P et al. The lipopolysaccharide transport system of Gram-negative bacteria. Biochim Biophys Acta 1791:594-602 (2009) doi:10.1016/j.bbalip.2009.01.011
